Improved readability and performance with multi-scale information integrated in pathway visualization using metagraph
VisANT: an integrative framework for networks in systems biology. Zhenjun Hu, et al. Brief Bioinform. ;9(4):317-325. PMC2743399, F3

Improved readability and performance with multi-scale information integrated in pathway visualization using metagraph. Dark boxes represent the KEGG pathways; light boxes with dark border are contracted metanodes representing a group of proteins; gray boxes with light border representing the protein complex, filled dark circles represent protein and open circles represent compounds. (I) Five signaling pathways of Homo sapiens visualized using metagraph, dashed lines indicate that there are shared nodes. (II) Same number of pathways visualized as an interaction network. The size of the node is reduced to improve the readability.

Possible Homo sapiens genes, matched automatically to the figure's text: LFNG, DVL1, MAML3, NUMB, DTX2, CREBBP, DLL3, HES1, NCOR2, PSEN1, APH1A, CTBP1, HDAC1, CHRD, FST, RASA2, WIF1, DCN, PSENEN, GRB2, RBX1, ATF2, FAS, NFATC2, GSK3B, JUND, MAPKAPK5
